MIR1260B (Homo sapiens): relations recorded in Comparative Toxicogenomics Database

MIR1260B is affected by 17beta-estradiol [PMID 30328349]; Licochalcone B [PMID 33647349]; chenodeoxycholic acid [PMID 27174168]; cisplatin [PMID 27392435]; hydroquinone [PMID 28733890]; paracetamol [PMID 28545106]; progesterone [PMID 30328349]; valproic acid [PMID 29154799].